Reaction: CO2 (MNXM13) + 4-hydroxyphenylacetate (MNXM735208) + H2O (WATER) = 3-(4-hydroxyphenyl)pyruvate (MNXM153) + O2 (MNXM735438)
Not balanced or not checked.

The same reaction in each source database:
- ModelSEED: O2 + 2 H+ + p-hydroxyphenylpyruvate = H2O + CO2 + 4-Hydroxyphenylacetate

Names: 4-hydroxyphenylpyruvate:oxygen oxidoreductase (decarboxylating); 1.2.3.13-RXN.c; 4-hydroxyphenylpyruvate oxidase
EC numbers: 1.2.3.13 (4-hydroxyphenylpyruvate oxidase)
Source identifiers: ModelSEED rxn17205
MetaNetX MNXR173953
